Operon: malS
Species: Escherichia coli K-12 MG1655
Database: RegulonDB 14.5
Location: 3737497-3739527, forward strand
Promoter sequences: the transcription start is the capital letter

Genes in order:
1. malS (b3571): α-amylase

Transcription units:
- malS, from promoter malSp (sigma70), start -27 from malS, sequence cctgtggacttaccgctcagggatgagttttgtttggcttatcgctggcaaactgtctgaAatcgcagcaataaggactca; activated by PhoP-phosphorylated, MalT-maltotriose-ATP, CRP-cyclic-AMP; ends at a mapped terminator. Weak evidence, PMID 15883881, 2423504, 3005273, 3040683, 1544897, 8729576.
